Odevixibat hydrate (JAN)
KEGG drug D13092
Also called: Odevixibat sesquihydrate; Bylvay (TN)

[Properties]
* Formula: (C37H48N4O8S2)2. 3H2O
* Exact mass: 1534.6144
* Mol weight: 1535.91

[Efficacy]
* Hepatoprotectants, Bile acid transporter (ASBT/IBAT) inhibitor

[Diseases]
* Progressive familial intrahepatic cholestasis
* Alagille syndrome

[Targets]
* SLC10A2 (ASBT, IBAT)

[Pathways of the targets]
* Bile secretion (hsa04976)

[Metabolism]
* Transporter: ABCB1

[Interactions]
* DDI search

[Class]
* Transporter substrate
* DG01665  ABCB1 substrate

[Classification]
* Anatomical Therapeutic Chemical (ATC) classification > A ALIMENTARY TRACT AND METABOLISM > A05 BILE AND LIVER THERAPY > A05A BILE THERAPY > A05AX Other drugs for bile therapy > A05AX05 Odevixibat
* USP drug classification > Gastrointestinal Agents > Gastrointestinal Agents, Other > Odevixibat
* Therapeutic category of drugs in Japan > 3  Agents affecting metabolism > 39  Other agents affecting metabolism > 391  Liver disease agents > 3919  Others
* Drug groups > Transporter substrate > DG01665  ABCB1 substrate > DG03339  Odevixibat
* Target-based classification of drugs > Transporters > Solute carrier family > SLC10 > SLC10A2 (ASBT, IBAT)
* New drug approvals in the USA [br08319.html] > New molecular entities and new therapeutic biological products
* New drug approvals in Europe [br08329.html] > European public assessment reports (EPAR) authorised medicine
* New drug approvals in Japan [br08318.html] > Drugs with new active ingredients
* New drug approvals in the USA, Europe and Japan [br08328.html] > Approval dates by FDA, EMA and PMDA
* Drug metabolizing enzymes and transporters [br08309.html] > Drug transporters
* Pharmacogenomic biomarkers [br08341.html] > Polymorphisms and mutations affecting drug response

[Comment]
* Bylvay may not be effective in PFIC type 2 patients with ABCB11 variants resulting in non-functional or complete absence of bile salt export pump protein (BSEP-3).
* Therapeutic category: 3919
* ATC code: A05AX05
* Chemical structure group: DG03339
* Product (DG03339): D13092<JP/US>

[Cross-references]
* CAS: 2409081-01-0
* PubChem: 508750762
